Text mining of the figure suggests these Homo sapiens genes: APC, LEP, GH1, ADIPOR1, STAT4, MYC, BCL2L1, PTPN2, STAM, IRF9, GFAP, MTOR

Caption: JAK-STAT modulating genes in PMN-MDSCs in the circulation of CRC patients. Heat map shows the Z score of JAK-STAT pathway-related transcripts that were downregulated/upregulated in PMN-MDSCs compared with monocytic APCs (A). KEGG pathway analysis, using DAVID, showed genes (marked with red stars) involved in the JAK-STAT pathway (B). PPI network analyses using the STRING database of genes from significantly deregulated genes related to JAK-STAT signaling pathway (C). GO ontologies (color coded), description, and false discovery rate (FDR) using the whole transcriptome as reference are stated for each subnetwork. The overall network statistics are shown in the boxes.
Paper: Transcriptomic Analyses of Myeloid-Derived Suppressor Cell Subsets in the Circulation of Colorectal Cancer Patients. Varun Sasidharan Nair, et al. Front Oncol. 2020;10:1530. PMC7492613, F3
Pathway figure: JAK-STAT modulating genes in PMN-MDSCs in the circulation of CRC patients
